cobra venom factor
Mus musculus, Comparative Toxicogenomics Database, MeSH C016310

Cobra venom factor results in decreased expression of protein:
- C3 (PMID 11724962)

Cobra venom factor results in decreased secretion of protein:
- C3 (PMID 22136142)

Interactions in context:
- CFB protein affects the reaction [cobra venom factor results in decreased expression of C3 protein] (PMID 11724962)
- CFD protein affects the reaction [[cobra venom factor co-treated with Magnesium] results in increased cleavage of and results in increased activity of C3 protein] (PMID 11724962)
- [cobra venom factor co-treated with Magnesium] results in increased cleavage of and results in increased activity of C3 protein (PMID 11724962)
- cobra venom factor inhibits the reaction [Acetaminophen results in increased expression of C3 protein] (PMID 22319198)
- cobra venom factor inhibits the reaction [Ozone results in increased expression of C3 protein] (PMID 14701711)
- cobra venom factor results in increased cleavage of and results in increased activity of C3 protein (PMID 17916747)
- [cobra venom factor co-treated with Acetaminophen] results in increased expression of CCND1 mRNA (PMID 22319198)
- [cobra venom factor co-treated with Acetaminophen] results in increased expression of CDKN1A mRNA (PMID 22319198)
- CFD protein affects the reaction [[cobra venom factor co-treated with Magnesium co-treated with Calcium] results in increased cleavage of CFB protein] (PMID 11724962)
- cobra venom factor inhibits the reaction [Acetaminophen results in increased expression of IL10 mRNA] (PMID 22319198)
- cobra venom factor inhibits the reaction [Acetaminophen results in increased expression of IL6 mRNA] (PMID 22319198)
- [cobra venom factor co-treated with Acetaminophen] results in increased expression of PCNA mRNA (PMID 22319198)
- cobra venom factor inhibits the reaction [Acetaminophen results in increased expression of SERPINE1 protein] (PMID 22319198)
- cobra venom factor inhibits the reaction [Acetaminophen results in increased expression of TNF protein] (PMID 22319198)

Effects on cell and tissue processes:
- cobra venom factor inhibits the reaction [Acetaminophen affects inflammatory response] (PMID 22319198)
- cobra venom factor inhibits the reaction [Acetaminophen results in increased interleukin-10 production], in Liver (PMID 22319198)
- cobra venom factor inhibits the reaction [Acetaminophen results in increased interleukin-6 production], in Liver (PMID 22319198)
- [cobra venom factor co-treated with Acetaminophen] affects positive regulation of cell cycle, in Liver (PMID 22319198)
- cobra venom factor inhibits the reaction [Acetaminophen affects positive regulation of necrotic cell death], in Liver (PMID 22319198)
- cobra venom factor inhibits the reaction [Acetaminophen results in increased tumor necrosis factor production], in Plasma (PMID 22319198)
